ACHE (Homo sapiens): relations recorded in PANTHER
Pathway Commons derived these pairs by rule from the database's reactions. Any PMIDs belong to those reactions, and may not test the pair.

ACHE catalyses a step that follows the step catalysed by SNAP23; SNAP25 [PMID 1748670, 11053835, 12519779, 16990140, 17478680, 17891149 and 1 more]; SNAP29; STX11; STX16; STX19; STX1A [PMID 1748670, 11053835, 12519779, 16990140, 17478680, 17891149 and 1 more]; STX1B; STX4; VAMP1; VAMP2 [PMID 1748670, 11053835, 12519779, 16990140, 17478680, 17891149 and 1 more]; VAMP3; VAMP8.